AP4S1: pathway-derived functional interactions
Reactome functional interaction network. Organism: Homo sapiens.

- AP4S1 is functionally linked, without direction, to [same complex, shared input] APP.
- AP4S1 is functionally linked, without direction, to [same complex] AP4B1, AP4E1, AP4M1.